An enzyme

Reaction
- chlorophyll a + H2O + 2 oxidized ferredoxin = 71-hydroxychlorophyll a + 2 reduced ferredoxin + 2 H+

Reactions in KEGG
- 7(1)-Hydroxychlorophyll a + 2 Reduced ferredoxin + 2 H+ <=> Chlorophyll a + 2 Oxidized ferredoxin + H2O (R09071)

Substrates
- chlorophyll a; H2O; oxidized ferredoxin

Products
- 71-hydroxychlorophyll a; reduced ferredoxin; H+

Pathways
- Porphyrin metabolism (map00860)
- Metabolic pathways (map01100)
- Biosynthesis of secondary metabolites (map01110)

Name of this enzyme: 7-hydroxymethyl chlorophyll a reductase
EC 1.17.7.2
Class: Oxidoreductases > Acting on CH or CH2 groups > With an iron-sulfur protein as acceptor
Systematic name: chlorophyll-a:ferredoxin oxidoreductase
Also called: HCAR; 71-hydroxychlorophyll-a:ferredoxin oxidoreductase

Comment
- Contains FAD and an iron-sulfur center. This enzyme, which is present in plant chloroplasts, carries out the second step in the conversion of chlorophyll b to chlorophyll a. It similarly reduces chlorophyllide a.

Orthologs
- 7-hydroxymethyl chlorophyll a reductase (HCAR, K18010): Arabidopsis HCAR

History
- EC 1.17.7.2 created 2011

References
- Meguro M et al. Identification of the 7-hydroxymethyl chlorophyll a reductase of the chlorophyll cycle in Arabidopsis. Plant Cell 23:3442-53 (2011) PMID:21934147
